Organism: Homo sapiens
Assembly: Heterotrimer

Components:
SCN7A (Sodium channel protein type 7 subunit alpha, UniProt Q01118), 1 copy
SCN1B (Sodium channel regulatory subunit beta-1, UniProt Q07699), 1 copy
SCN4B (Sodium channel regulatory subunit beta-4, UniProt Q8IWT1), 1 copy

Reactome: R-HSA-443632
Evidence: biological system reconstruction evidence based on paralogy evidence used in manual assertion (ECO:0005546)
References: PMID 35301303, PMID 22992729, PMID 22473783

Complex: Nax cation channel complex, SCN1B-SCN4B variant
Complex Portal accession: CPX-8693
Also called: SCN6A:SCN1B:SCN4B

Ion channel that may be non-selective for monovalent cations, inhibited by extracellular calcium, and sensitive to classical NaV channel blockers, such as tetrodotoxin. May play a role as a Ca2+-modulated Na+ leak channel.

Properties: The heterotrimeric channel consists of a single pore-forming alpha subunit, a non-covalently linked beta1 or beta3 subunit, and a covalently disulfide-linked beta2 or beta4 subunit. The alpha-subunit has 24 transmembrane segments organized into four domains, each of which contains 6 segments (S1-S6).

Gene Ontology: cation channel complex (GO:0034703); regulation of membrane potential (GO:0042391); monoatomic cation channel activity (GO:0005261)